MNXR206516: reaction in the MetaNetX namespace

Reaction: FADH2 (MNXM1105762) + trans-2-cis,cis-5,8-tetradecatrienoyl-CoA (MNXM1560318) + 6 H(+) (MNXM1) = cis,cis-tetradeca-5,8-dienoyl-CoA (MNXM1364054) + FAD (MNXM1364149)
Mass and charge balanced.
Compounds:
- FADH2 (MNXM1105762; chebi:58307), C27H33N9O15P2, charge -2, SMILES CC1=CC2=C(C=C1C)N(C[C@H](O)[C@H](O)[C@H](O)COP(=O)([O-])OP(=O)([O-])OC[C@H]1O[C@@H](N3C=NC4=C3N=CN=C4N)[C@H](O)[C@@H]1O)C1=C(N2)C(=O)NC(=O)N1
- trans-2-cis,cis-5,8-tetradecatrienoyl-CoA (MNXM1560318; vmhM:CE2432), C35H52N7O17P3S, charge -4, SMILES CCCCC/C=C/C/C=C/C/C=C/C(=O)SCCN=C([O-])CCN=C([O-])[C@@H](O)C(C)(C)COP(=O)(O)OP(=O)(O)OC[C@@H]1O[C@H](N2C=NC3=C(N)N=CN=C32)[C@@H](O)[C@H]1OP(=O)([O-])[O-]
- H(+) (MNXM1; mnx:PROTON), H, charge 1, SMILES [H+]
- cis,cis-tetradeca-5,8-dienoyl-CoA (MNXM1364054; chebi:70713), C35H58N7O17P3S, charge 0, SMILES CCCCC/C=C\C/C=C\CCCC(=O)SCCNC(=O)CCNC(=O)[C@H](O)C(C)(C)COP(=O)(O)OP(=O)(O)OC[C@H]1O[C@@H](N2C=NC3=C2N=CN=C3N)[C@H](O)[C@@H]1OP(=O)(O)O
- FAD (MNXM1364149; chebi:57692), C27H33N9O15P2, charge 0, SMILES CC1=CC2=C(C=C1C)N(C[C@H](O)[C@H](O)[C@H](O)COP(=O)(O)OP(=O)(O)OC[C@H]1O[C@@H](N3C=NC4=C3N=CN=C4N)[C@H](O)[C@@H]1O)C1=NC(=O)NC(=O)C1=N2

The same reaction in each source database:
- VMH RE1518M: Flavin adenine dinucleotide oxidized + cis,cis-myristo-5,8-dienoyl-CoA => Flavin adenine dinucleotide reduced + trans-2-cis,cis-5,8-tetradecatrienoyl-CoA
- VMH RE1518X: Flavin adenine dinucleotide oxidized + cis,cis-myristo-5,8-dienoyl-CoA => Flavin adenine dinucleotide reduced + trans-2-cis,cis-5,8-tetradecatrienoyl-CoA
